Pathway: proteasomal Pup-dependent pathway
Organism: Mycolicibacterium vanbaalenii (strain DSM 7251 / JCM 13017 / BCRC 16820 / KCTC 9966 / NRRL B-24157 / PYR-1) (Mycobacterium vanbaalenii)

Class: Protein degradation

Member: Proteasome-associated ATPase, gene mpa (Mvan_3458), UniProt A1TAQ3
  Function: ATPase which is responsible for recognizing, binding, unfolding and translocation of pupylated proteins into the bacterial 20S proteasome core particle. May be essential for opening the gate of the 20S proteasome via an interaction with its C-terminus, thereby allowing substrate entry and access to the site of proteolysis. Thus, the C-termini of the proteasomal ATPase may function like a 'key in a lock' to induce gate opening and therefore regulate proteolysis.
  Evidence for the pathway: by sequence model
Member: Pup--protein ligase, gene pafA (Mvan_3445), UniProt A1TAP0, EC 6.3.1.19
  ATP + [prokaryotic ubiquitin-like protein]-L-glutamate + [protein]-L-lysine = ADP + phosphate + N(6)-([prokaryotic ubiquitin-like protein]-gamma-L-glutamyl)-[protein]-L-lysine.
  Function: Catalyzes the covalent attachment of the prokaryotic ubiquitin-like protein modifier Pup to the proteasomal substrate proteins, thereby targeting them for proteasomal degradation. This tagging system is termed pupylation. The ligation reaction involves the side-chain carboxylate of the C-terminal glutamate of Pup and the side-chain amino group of a substrate lysine.
  Evidence for the pathway: by sequence model
Member: Proteasome subunit alpha, gene prcA (Mvan_3448), UniProt A1TAP3
  Regulation: The formation of the proteasomal ATPase ARC-20S proteasome complex, likely via the docking of the C-termini of ARC into the intersubunit pockets in the alpha-rings, may trigger opening of the gate for substrate entry. Interconversion between the open-gate and close-gate conformations leads to a dynamic regulation of the 20S proteasome proteolysis activity.
  Location: Cytoplasm
  Function: Component of the proteasome core, a large protease complex with broad specificity involved in protein degradation.
  Evidence for the pathway: by sequence model
Member: Proteasome subunit beta, gene prcB (Mvan_3449), UniProt A1TAP4, EC 3.4.25.1
  Cleavage of peptide bonds with very broad specificity.
  Regulation: The formation of the proteasomal ATPase ARC-20S proteasome complex, likely via the docking of the C-termini of ARC into the intersubunit pockets in the alpha-rings, may trigger opening of the gate for substrate entry. Interconversion between the open-gate and close-gate conformations leads to a dynamic regulation of the 20S proteasome proteolysis activity.
  Location: Cytoplasm
  Function: Component of the proteasome core, a large protease complex with broad specificity involved in protein degradation.
  Evidence for the pathway: by sequence model
Member: Prokaryotic ubiquitin-like protein Pup, gene pup (Mvan_3450), UniProt A1TAP5
  Function: Protein modifier that is covalently attached to lysine residues of substrate proteins, thereby targeting them for proteasomal degradation. The tagging system is termed pupylation.
  Evidence for the pathway: by sequence model
